Pathway figure: Crosstalk between erythropoiesis and iron metabolism involving TGFB family member GDF11
Paper: Impact of iron overload and potential benefit from iron chelation in low-risk myelodysplastic syndrome. Niraj Shenoy, et al. Blood. 2014 Aug 7;124(6):873-881. PMC4467862, F3
Candidate Homo sapiens genes, from OCR of the figure and alias matching: SMAD4, ERFE, GDF11, BMP6

Caption: Model of crosstalk between erythropoiesis and iron metabolism involving TGF-β family member GDF11. Erythroid precursor proliferation and differentiation is regulated in part by multiple members of the TGF-β family. GDF11 binding to ActRII results in Smad2,3 phosphorylation and leads to the expansion of erythroid precursors and suppresses differentiation, resulting in ineffective erythropoiesis and iron overload. Hepcidin expression in hepatocytes is stimulated through the iron pathway (through bone morphogenic protein receptor signaling and Smad1,5,8 phosphorylation) and suppressed through the erythropoiesis pathway (possibly through ERFE binding and signaling through a yet-unidentified receptor). ActRII, activin receptor IIa; BMP6, bone morphogenic protein 6; BMPR, bone morphogenic protein receptor; GDF11, growth differentiation factor 11; R-Smad, receptor-mediated decapentaplegic protein; R-Smad-P, phosphorylated R-Smad.
